HMGB3P32 (Homo sapiens): relations recorded in Comparative Toxicogenomics Database

HMGB3P32 is affected by S-(1,2-dichlorovinyl)-L-cysteine [PMID 35811015]; lipopolysaccharide [PMID 35811015].